NMR spectroscopy spotlighting immunogenicity induced by COVID-19 vaccination to mitigate future health concerns
NMR spectroscopy spotlighting immunogenicity induced by COVID-19 vaccination to mitigate future health concerns. Sher Ali, et al. Curr Res Immunol. 2022 Aug 22 ;3:199-214. PMC9393187, F2

A generalized mechanistic overview of candidate vaccines: (A) represents inactivated vaccines that uses whole virion of SARS-coV-2 as immunogen (S-protein), directly contacting with ribosomal units for protein (HA) translation; (B) shows m-RNA based vaccines, encapsulated in lipid nanoparticle, and after injecting, the lipid-nanoparticle remains outside of the plasma membrane of human cell and m-RNA penetrates the plasma membrane to cytoplasm and then to ribosomal subunits for protein translation (antigen); (C) is a viral vector vaccine or vector-based vaccine different from A and B, and is a DNA based vaccine that used adeno-virus as vector and post injection, the DNA penetrates plasma membrane following contact with cell nucleus, however, without integrating with DNA, converting to m-RNA via enzyme (RNA polymerase), and transported to cytoplasm for protein synthesis. The immune response generated by vaccines: MHC genes expressed to produce surface antigens – e.g., MHC-II expresses on antigen presenting cells to activate TH, and linked through TCRs and cluster of differentiation-4 (CD4) T cells will be activated and release cytokines further activate B-cells to proliferate and differentiate to form plasma cells that result antibodies, directing against S-proteins and start neutralization. Similarly, MHC-I protein present endogenous antigens after neutralization of SARS-CoV-2 the cell will destroy. Infected cell by activating Tc cells via CD8 cells create pores in the infected cells via proteins called “perforins.” FAO represents fatty acid oxidation pathway; it aids modulating macrophage's inflammatory function, and crucially controls the innate and adaptive immune systems. AA reveals amino acid pathway; a signaling pathway triggering inflammatory responses via TH cell by secreting cytokines. Pentose pathway; signaling pathway support LPS-induced cytokines secretion which then help in B-cell activation and proliferation.
